Organism: Homo sapiens
Assembly: Heterodimer

Components:
1. ATF3 (Cyclic AMP-dependent transcription factor ATF-3, UniProt P18847), 1 copy
2. CEBPE (CCAAT/enhancer-binding protein epsilon, UniProt Q15744), 1 copy

Evidence: physical interaction evidence used in manual assertion (ECO:0000353); intact:EBI-26586558
References: PMID 32922364, PMID 28186491, PMID 23661758

Complex: bZIP transcription factor complex, ATF3-CEBPE
Complex Portal accession: CPX-6472

Transcription factor complex which binds to a specific DNA consensus sequence to regulate transcription. The DNA recognition sequence depends on the composition of the bZIP dimer with the complex either binding to the preferred region of one of the partners or to a novel bZIP cognate site.

Properties: Dimerization is mediated by the basic leucine-zipper (bZIP) 60-80 amino acid domain, consisting of a highly conserved DNA binding basic region and a more diversified leucine zipper dimerization region. The latter domain adopts an alpha helical structure where leucine, or leucine-like, side chains line up on the same side of the helix and interact with the alpha helix of the leucine zipper of the other family member to enable dimer formation. DNA binding specificity appears to be linked to low-affinity binding sites which guide transcription factors to their cognate target sites.

Gene Ontology: RNA polymerase II transcription regulatory region sequence-specific DNA binding (GO:0000977); RNA polymerase II transcription regulator complex (GO:0090575); nucleus (GO:0005634); DNA-binding transcription factor activity, RNA polymerase II-specific (GO:0000981); regulation of transcription by RNA polymerase II (GO:0006357)